A drug group

Class:
- Cardiovascular agent
- DG01695  Ganglion-blocking antiadrenergic

The drug group described above: Trimetaphan
KEGG drug group DG00251

Members:
- C07174  Trimethaphan
- D00612  Trimetaphan camsilate (JAN/INN)

Comment:
- ATC code: C02BA01
